MNXR152547: UDP-glucose:2,3-dihydro-5,6-dihydroxyindole-2-carboxylate 5-O-beta-D-glucosyltransferase

Reaction: UDP (MNXM1102128) + H(+) (MNXM1) + cyclodopa 5-beta-D-glucoside (MNXM4540) = UDP-alpha-D-glucose (MNXM1364019) + leucodopachrome (MNXM2390)
Mass and charge balanced.
Compounds:
- UDP (MNXM1102128; chebi:58223), C9H11N2O12P2, charge -3, SMILES O=C1C=CN([C@@H]2O[C@H](COP(=O)([O-])OP(=O)([O-])[O-])[C@@H](O)[C@H]2O)C(=O)N1
- H(+) (MNXM1; mnx:PROTON), H, charge 1, SMILES [H+]
- cyclodopa 5-beta-D-glucoside (MNXM4540; chebi:134458), C15H19NO9, charge 0, SMILES O=C(O)[C@@H]1CC2=CC(O[C@@H]3O[C@H](CO)[C@@H](O)[C@H](O)[C@H]3O)=C(O)C=C2N1
- UDP-alpha-D-glucose (MNXM1364019; chebi:58885), C15H22N2O17P2, charge -2, SMILES O=C1C=CN([C@@H]2O[C@H](COP(=O)([O-])OP(=O)([O-])O[C@H]3O[C@H](CO)[C@@H](O)[C@H](O)[C@H]3O)[C@@H](O)[C@H]2O)C(=O)N1
- leucodopachrome (MNXM2390; chebi:231766), C9H9NO4, charge 0, SMILES O=C([O-])[C@@H]1CC2=C(C=C(O)C(O)=C2)[NH2+]1
EC numbers: 2.4.1; 2.4.1.-

The same reaction in each source database:
- KEGG R08816 (UDP-glucose:2,3-dihydro-5,6-dihydroxyindole-2-carboxylate 5-O-beta-D-glucosyltransferase): 2-Carboxy-2,3-dihydro-5,6-dihydroxyindole + UDP-glucose <=> cyclo-Dopa 5-O-glucoside + UDP
- MetaCyc RXN-8481: UDP-alpha-D-glucose + leucodopachrome => H+ + cyclo-dopa 5-O-glucoside + UDP
- ModelSEED rxn14249 (UDP-glucose:2,3-dihydro-5,6-dihydroxyindole-2-carboxylate 5-O-beta-D-glucosyltransferase; R08816; UDP-glucose:2,3-dihydro-5,6-dihydroxyindole-2-carboxylate5-O-beta-D-glucosyltransferase): UDP-glucose + Leucodopachrome = UDP + cyclo-Dopa 5-O-glucoside
- ModelSEED rxn24958 (RXN-8481.c): Leucodopachrome + UDP-GLUCOSE = UDP + cyclo-Dopa 5-O-glucoside
